Caption: Differential Expression of Metabolites in the Pyrimidine Biosynthesis Pathway in NAT1 Knockout Cell Lines (Compared to Scrambled). Metabolite fold-changes in the two NAT1 KO cell lines compared to the Scrambled cell line were plotted on the KEGG pyrimidine biosynthesis pathway–. Each rectangle represents a single gene and each circle represents a single metabolite; the CRISPR 2-19 cell line fold-change appears on the left half of the circle while the CRISPR 5-50 cell line fold-change appears on the right half of the circle, Circles not filled represent metabolites for which abundance was not measured.
Paper: CRISPR/Cas9 knockout of human arylamine N-acetyltransferase 1 in MDA-MB-231 breast cancer cells suggests a role in cellular metabolism. Samantha M. Carlisle, et al. Sci Rep. 2020;10:9804. PMC7299936, F5
Pathway figure: Differential Expression of Metabolites in the Pyrimidine Biosynthesis Pathway in NAT1 Knockout Cell Lines (Compared to Scrambled)
